Regulated entity: ER stress
Type: stimulus
Organism: Homo sapiens
Identifier: SIGNOR-ST9

Curated causal relations that act on it:
- GPR37 (Prosaposin receptor GPR37) up-regulates ER stress (stimulus) (indirect).
  Evidence (PMID 12666095; Homo sapiens): Parkin-associated endothelin receptor-like receptor (Pael-R). Overexpression of this protein causes it to become ubiquinated, insoluble, and unfolded, leading to endoplasmic reticulum stress and cell death. Furthermore, an insoluble form of Pael-R has been demonstrated to accumulate in the brains of patients with Parkin mutations, suggesting a possible toxic mechanism.
- SNCA (Alpha-synuclein) up-regulates ER stress (stimulus) (indirect).
  Evidence (PMID 12666095; Homo sapiens): Furthermore, mutant isoforms of alpha-synuclein more readily oligomerize, and it has been suggested that its tendency to aggregate into misfolded structures may confer toxic properties to the protein.
- SOD1 (Superoxide dismutase [Cu-Zn]) up-regulates ER stress (stimulus) (indirect).
  Evidence (PMID 18519638; Mus musculus; P00441:p.Gly94Ala (mutation causing interaction); P00441:p.Gly86Arg (mutation causing interaction); P00441:p.Ala5Val (mutation causing interaction)): SOD1mut-induced ER stress  we first examined whether SOD1mut induces ER stress in NSC34 motor neurons, as assessed by band-shift analyses of the ER transmembrane kinase receptors IRE1 and PERK. Adenovirus (Ad)-mediated expression of ALS-linked SOD1mut (SOD1G93A) was detectable within 48 h of infection (Supplemental Fig. S1A). SOD1mut (SOD1A4V, SOD1G85R, and SOD1G93A) but not wild-type SOD1 (SOD1wt) activated IRE1 and PERK